Ligand: SHANK1
Organism: Homo sapiens
Protein name: SH3 and multiple ankyrin repeat domains protein 1

Receptors in cell-cell communication lists:
SSTR2 (Somatostatin receptor type 2): listed by Baccin 2019 (via LIANA), CellTalkDB, EMBRACE (via LIANA), LIANA consensus, LRdb, OmniPath ligrecextra, Ramilowski 2015, connectomeDB2020, iTALK; plasma membrane ligand; literature supported; PMID 10551867, 11087996
ABCA1 (Phospholipid-transporting ATPase ABCA1): listed by Baccin 2019 (via LIANA), CellTalkDB, EMBRACE (via LIANA), LRdb, OmniPath ligrecextra, Ramilowski 2015, iTALK; literature supported; PMID 26198319, 32196115, 16192279
ADGRL1 (Adhesion G protein-coupled receptor L1): listed by CellTalkDB, HPMR (via LIANA), ICELLNET v2, LIANA consensus, LRdb, OmniPath ligrecextra, connectomeDB2020; Adhesion GPCR; plasma membrane ligand; stimulation; PMID 10958799, 10964907
ADGRB2 (Adhesion G protein-coupled receptor B2): listed by CellTalkDB, LRdb, OmniPath ligrecextra; PMID 26198319, 32196115, 10964907
ADGRL2 (Adhesion G protein-coupled receptor L2): listed by CellTalkDB, LRdb, OmniPath ligrecextra; PMID 26198319, 32196115, 10964907
BAI2: listed by Ramilowski 2015, iTALK; literature supported
LPHN1: listed by Ramilowski 2015, iTALK; literature supported
LPHN2: listed by Ramilowski 2015, iTALK; literature supported